Pathway: CTP biosynthesis via salvage pathway
Organism: Staphylococcus epidermidis (strain ATCC 12228 / FDA PCI 1200)

Class: Pyrimidine metabolism

Sub-pathway: CTP from cytidine
Step 1 of 3: Uridine kinase, gene udk (SE_1294), UniProt Q8CSB2, EC 2.7.1.48
  uridine + ATP = UMP + ADP + H(+) [RHEA:16825]
  cytidine + ATP = CMP + ADP + H(+) [RHEA:24674]
  Location: Cytoplasm
  Evidence for the pathway: by sequence model
